iCstr1197FB23 (BioModels MODEL2304270003): Isoquinoline alkaloid biosynthesis
Organism: Corynebacterium striatum
1 reaction and 3 genes.

reaction | equation | compartment | EC | gene rule | PMID
Tyrosine transaminase | 2-Oxoglutarate + L-Tyrosine ⇌ 3-(4-Hydroxyphenyl)pyruvate + L-Glutamate | default | 2.6.1.1, 2.6.1.5, 2.6.1.57, 2.6.1.9 | I6J27_12850 or I6J27_13525 or I6J27_04475 | -